# mboa-2, Protein MBOA-2 (Caenorhabditis elegans)

Lipid-related gene in the LIPID MAPS Proteome Database (LMP008018). Gene ID 179540. UniProt G5EBH6, F1LIN4.

Synonyms: CELE_H19N07.4
GO function: O-acyltransferase activity (IEA)
GO component: integral component of membrane (IEA)
Domains: Membrane bound O-acyl transferase, MBOAT; Sterol O-acyltransferase, ACAT/DAG/ARE types